Reaction: (2R)-2-Hydroxy-long-chain fatty acyl-CoA <=> Long-chain fatty aldehyde + Formyl-CoA
KEGG reaction R12800

Equation
(2R)-2-Hydroxy-long-chain fatty acyl-CoA <=> Long-chain fatty aldehyde + Formyl-CoA

Compounds
* Formyl-CoA (C00798, C22H36N7O17P3S)
* (2R)-2-Hydroxy-long-chain fatty acyl-CoA (C22405)
* Long-chain fatty aldehyde (C22406, CHOR)

Enzymes
* 2-hydroxyacyl-CoA lyase (EC 4.1.2.63)

Cross-references
* RHEA: 67447
